ethiin metabolism

Organisms with evidence: Allium aflatunense, Allium altaicum, Allium altyncolicum, Allium ampeloprasum, Allium ascalonicum, Allium cepa, Allium chinense, Allium ochotense, Allium tuberosum, Allium victorialis
Source: MetaCyc

Identifier: PWY-5708
Pathway class: Sulfur-Containing Secondary Compound Biosynthesis
Part of: superpathway of Allium flavor precursors
Expected taxonomic range: Allioideae
Expected taxonomic range: Allioideae
Key reactions: ethiin lyase
References: PMID 21905712, 5715558, 15652575, 10691652, 9799098, 19463015, 16010345

Summary:
General Background

Plants belonging to the Allioideae family have been valued both for flavor and medicinal purposes throughout the world. The domestic Alliums (such as onion, garlic, chives and leek) contain high concentrations of organic sulfur compounds especially in their bulbs and leaves. These compounds consist mostly of S-alkyl-L-cysteine S-oxides such as alliin, (+)-trans-isoalliin, and methiin, as well as γ-glutamyl peptides (together these compounds make up over 70% of the total sulfur in garlic [Lawson96]).

These compounds, which are found in the cytoplasm, are produced constitutively. The S-alkyl cysteine S-oxides are substrates for the alliinase enzymes ( EC 4.4.1.4, alliin lyase), which convert them to S-alkylsulfenates. However, the enzymes are kept in vacuoles, and are thus sequestered from their substrates [PMID 19463015]. Only when the tissue is injured, the alliinase enzymes are released from the vaculoes and interact with their substrates, producing S-alkylsulfenates. [PMID 16010345]. Once formed, S-alkylsulfenates are very active and tend to condense spontaneously, forming thiosulfinates [PMID 21905712]. Depending on the Allium species, and under differing conditions, the thiosulfinates can decompose to form additional sulfur constituents including diallyl, methyl allyl, and diethyl mono-, di-, tri-, tetra-, penta-, and hexasulfides, vinyldithiins, and (E)- and (Z)-ajoene [PMID 16010345].

In some species, dedicated enzymes commonly known as "lachrymatory-factor synthases" act on the S-alkylsulfenates rapidly, before they condense, producing volatile compounds that cause the eyes of animals to tear (lachrymatory factors) - a further defense mechanism against herbivory.

About This Pathway

Ethiin is a minor S-alkyl-L-cysteine S-oxide found in most members of the domesticated Allioideae. Its presence has been suggested already in 1968, although not verified at the time [PMID 5715558]. In 1997 it was shown that feeding ethanethiol to onion root cultures resulted in production of ethiin [Prince97]. The final proof was provided by utilization of a new sensitive method for detection of S-alkyl-L-cysteine S-oxides [PMID 10691652, 16010345]. Since ethiin accounts for less than 4% of the total S-alkyl-L-cysteine S-oxides, it probably does not contribute significantly to the aroma formation of common Allium species [PMID 10691652].

The path leading to ethiin biosynthesis is still speculative. Two possible routes that may coexist have been suggested - one from serine and allyl thiol (shown here), and the other from γ glutamyl peptides [PMID 15652575, 16010345].

Like other S-alkyl-L-cysteine S-oxides, ethiin is a substrate for the allinase enzyme [PMID 9799098]. Sequestration of the enzyme and substrate to the vacuoles and cell cytoplasm, respectively, prevents interaction in undisturbed tissue. However, upon tissue injury the enzyme and substrate come into contact and ethiin is converted to ethylsulfenate, which condenses spontaneously with other S-alkylsulfenates to form thiosulfinate compounds [PMID 16010345].

Steps:
1. O-acetyl-L-serine + ethanethiol => S-ethyl-L-cysteine + acetate + H+ (RXN-8919)
   no enzyme is linked to this step in the database
2. S-ethyl-L-cysteine + oxygen + H2O => ethiin + hydrogen peroxide (EC 1.8.3.-; RXN-8915)
   enzyme: S-ethyl-L-cysteine β-lyase [Corynebacterium striatum], encoded by metC (Q64HC5); cofactors: pyridoxal 5'-phosphate
3. ethiin => ethylsulfenate + 2-aminoprop-2-enoate (EC 4.4.1.4; RXN-8916)
   enzyme: ethiin lyase [Allium cepa], encoded by cysteine sulfoxide lyase (Q9M7L9)
   enzyme: S-alk(en)-L-cysteine sulfoxide lyase [Allium tuberosum], encoded by alliinase (O04927); cofactors: pyridoxal 5'-phosphate; inhibited by hydroxylamine
4. 2 ethylsulfenate => diethyl thiosulfinate + H2O (RXN-16200; spontaneous)
5. 2-aminoprop-2-enoate + H2O => pyruvate + ammonium (RXN-8899; spontaneous)

Genes (3): metC, cysteine sulfoxide lyase, alliinase
